Pathways regulating NEKs in cell cycle control
Cell cycle regulation by the NEK family of protein kinases. Andrew M. Fry, et al. J Cell Sci. 2012 Oct 1;125(19):4423-4433. PMC3500863, F3

Pathways regulating NEKs in cell cycle control. (A) During interphase, NEK2 exists in a complex with protein phosphatase 1 (PP1) and mammalian STE20-like protein kinase 2 (MST2), and is maintained in an inactive state through dephosphorylation by PP1 (; ). Following the onset of mitosis, PLK1 phosphorylates MST2, thereby preventing PP1 from binding to the MST2–NEK2 complex (). This allows NEK2 to autophosphorylate and become active. NEK2 then phosphorylates the inter-centriolar linker proteins C-Nap1 and rootletin, causing their displacement from the centrosome. (B) NEK2 might also localise to the kinetochore of unaligned sister chromatids during mitosis and carry out a role in the SAC through phosphorylating HEC1 on Ser165 and interacting with MAD1 (; ; ). (C) At the onset of mitosis, CDK1 phosphorylates a number of sites in NEK9, which primes NEK9 for subsequent phosphorylation and activation by PLK1 (). Activated NEK9 can then phosphorylate NEK6 and NEK7, which subsequently phosphorylate components (Eg5, microtubules and the γ-TuRC) that are necessary for proper mitotic spindle formation (). (D) In response to UV-induced DNA damage, NEK10 forms a trimeric complex with MEK1 and RAF1. This causes activation of MEK1, which then phosphorylates and activates ERK1/2. This leads to cell cycle arrest; however, the pathway by which this occurs has not yet been clarified. DNA breaks caused by IR activate the kinases ATM and ATR, which phosphorylate and activate CHK1. CHK1 phosphorylates NEK11 on Ser273, thereby activating it, and CDC25A on Ser76, thereby priming DSG motifs (e.g. Ser82) in CDC25A for phosphorylation by NEK11. This promotes binding of β-TrCP, which leads to the ubiquitylation and degradation of CDC25A, which, in turn, prevents CDK1–cyclin-B activation and mitotic entry. MTs, microtubules.

Possible Homo sapiens genes, matched automatically to the figure's text: PLK1, CDK1, NEK2, ATR, ATM, RAF1, NEK10, NEK9, NEK6, NEK7, NEK11, CDC25A
